Organism: Yersinia pseudotuberculosis serotype IB (strain PB1/+)

Sub-pathway: lipid IV(A) from (3R)-3-hydroxytetradecanoyl-[acyl-carrier-protein] and UDP-N-acetyl-alpha-D-glucosamine
Step 1 of 6: Acyl-[acyl-carrier-protein]--UDP-N-acetylglucosamine O-acyltransferase, gene lpxA (YPTS_3111), UniProt B2JZ22, EC 2.3.1.129
  a (3R)-hydroxyacyl-[ACP] + UDP-N-acetyl-alpha-D-glucosamine = a UDP-3-O-[(3R)-3-hydroxyacyl]-N-acetyl-alpha-D-glucosamine + holo-[ACP] [RHEA:67812]
  Location: Cytoplasm
  Function: Involved in the biosynthesis of lipid A, a phosphorylated glycolipid that anchors the lipopolysaccharide to the outer membrane of the cell.
  Evidence for the pathway: by sequence model
Step 4 of 6: UDP-2,3-diacylglucosamine hydrolase, gene lpxH (YPTS_1081), UniProt B2K7N0, EC 3.6.1.54
  UDP-2-N,3-O-bis[(3R)-3-hydroxytetradecanoyl]-alpha-D-glucosamine + H2O = 2-N,3-O-bis[(3R)-3-hydroxytetradecanoyl]-alpha-D-glucosaminyl 1-phosphate + UMP + 2 H(+) [RHEA:25213]
  Cofactors: Mn(2+)
  Location: Cell inner membrane; Peripheral membrane protein; Cytoplasmic side
  Evidence for the pathway: by sequence model
Step 6 of 6: Tetraacyldisaccharide 4'-kinase, gene lpxK (YPTS_1523), UniProt B2KA30, EC 2.7.1.130
  a lipid A disaccharide + ATP = a lipid IVA + ADP + H(+) [RHEA:67840]
  Evidence for the pathway: by sequence model

Pathway: lipid IV(A) biosynthesis (glycolipid biosynthesis) in Yersinia pseudotuberculosis serotype IB (strain PB1/+).
